Curated chemical-gene interactions, Comparative Toxicogenomics Database
Organism: Danio rerio

The compound results in increased expression of mRNA:
- hmgcra (PMID 27462272)

Compound: Fenofibrate (MeSH D011345)
